Bifunctional proteins in cells: Lessons from the phospholipase CB/G protein pathway
Regulation of bifunctional proteins in cells: Lessons from the phospholipase Cβ/G protein pathway. Lela Jackson, et al. Protein Sci. 2020 Jun;29(6):1258-1268. PMC7255524, F1

From Reference . Cartoon of the Gαq/PLCβ signaling system showing simultaneous activation of PLCβ by both Gβγ and Gα subunits (see References , )
